# RhaR regulon

Organism: Bacteroides cellulosilyticus DSM 14838
Source: RegPrecise 3
Regulator type: Transcription factor
Regulation mode: activator
Size: 5 genes in 1 operons
Method: comparative genomics reconstruction; positions are relative to the first gene's start codon

Regulated operons:
- rhaB-rhaA-rhaT-rhaD-rhiN. Site: TCAGAAA-(14)-TCAAAAC at -88 (score 7.1). Genes: rhaB (BACCELL_01175): Rhamnulokinase (EC 2.7.1.5); rhaA (BACCELL_01174): L-rhamnose isomerase (EC 5.3.1.14); rhaT (BACCELL_01173): L-rhamnose-proton symporter; rhaD (BACCELL_01172): Rhamnulose-1-phosphate aldolase (EC 4.1.2.19); rhiN (BACCELL_01171): Rhamnogalacturonyl hydrolase (EC 3.2.1.172).

Biological process: Rhamnose utilization
Effector: Rhamnose
Regulator family: AraC
Regulator locus tag: BACCELL_01170
Regulog: RhaR - Bacteroidaceae
